DEFB124: innate immunity interactions
Curated in InnateDB. Organism: Homo sapiens.

- RELA interacts with DEFB124 (physical association; DEFB124 dna). chromatin immunoprecipitation assay, epithelial cell, prostate gland, PMID 24955228